dolichyl-P-Glc:Man9GlcNAc2-PP-dolichol alpha-1,3-glucosyltransferase
EC 2.4.1.267
Class: Transferases > Glycosyltransferases > Hexosyltransferases
Systematic name: dolichyl beta-D-glucosyl-phosphate:alpha-D-Man-(1->2)-alpha-D-Man-(1->2)-alpha-D-Man-(1->3)-[alpha-D-Man-(1->2)-alpha-D-Man-(1->3)-[alpha-D-Man-(1->2)-alpha-D-Man-(1->6)]-alpha-D-Man-(1->6)]-beta-D-Man-(1->4)-beta-D-GlcNAc-(1->4)-alpha-D-GlcNAc-diphosphodolichol 3-alpha-D-glucosyltransferase (configuration-inverting)
Also called: ALG6; Dol-P-Glc:Man9GlcNAc2-PP-Dol alpha-1,3-glucosyltransferase; dolichyl beta-D-glucosyl phosphate:D-Man-alpha-(1->2)-D-Man-alpha-(1->2)-D-Man-alpha-(1->3)-[D-Man-alpha-(1->2)-D-Man-alpha-(1->3)-[D-Man-alpha-(1->2)-D-Man-alpha-(1->6)]-D-Man-alpha-(1->6)]-D-Man-beta-(1->4)-D-GlcNAc-beta-(1->4)-D-GlcNAc-diphosphodolichol alpha-1,3-glucosyltransferase

## Reaction
- dolichyl beta-D-glucosyl phosphate + alpha-D-Man-(1->2)-alpha-D-Man-(1->2)-alpha-D-Man-(1->3)-[alpha-D-Man-(1->2)-alpha-D-Man-(1->3)-[alpha-D-Man-(1->2)-alpha-D-Man-(1->6)]-alpha-D-Man-(1->6)]-beta-D-Man-(1->4)-beta-D-GlcNAc-(1->4)-alpha-D-GlcNAc-diphosphodolichol = alpha-D-Glc-(1->3)-alpha-D-Man-(1->2)-alpha-D-Man-(1->2)-alpha-D-Man-(1->3)-[alpha-D-Man-(1->2)-alpha-D-Man-(1->3)-[alpha-D-Man-(1->2)-alpha-D-Man-(1->6)]-alpha-D-Man-(1->6)]-beta-D-Man-(1->4)-beta-D-GlcNAc-(1->4)-alpha-D-GlcNAc-diphosphodolichol + dolichyl phosphate

## Reactions in KEGG
- Dolichyl D-glucosyl phosphate + G00007 <=> Dolichyl phosphate + G10598 (R06262)

## Substrates
- dolichyl beta-D-glucosyl phosphate; alpha-D-Man-(1->2)-alpha-D-Man-(1->2)-alpha-D-Man-(1->3)-[alpha-D-Man-(1->2)-alpha-D-Man-(1->3)-[alpha-D-Man-(1->2)-alpha-D-Man-(1->6)]-alpha-D-Man-(1->6)]-beta-D-Man-(1->4)-beta-D-GlcNAc-(1->4)-alpha-D-GlcNAc-diphosphodolichol

## Products
- alpha-D-Glc-(1->3)-alpha-D-Man-(1->2)-alpha-D-Man-(1->2)-alpha-D-Man-(1->3)-[alpha-D-Man-(1->2)-alpha-D-Man-(1->3)-[alpha-D-Man-(1->2)-alpha-D-Man-(1->6)]-alpha-D-Man-(1->6)]-beta-D-Man-(1->4)-beta-D-GlcNAc-(1->4)-alpha-D-GlcNAc-diphosphodolichol; dolichyl phosphate

## Pathways
- N-Glycan biosynthesis (map00510)
- Metabolic pathways (map01100)

## Comment
- The successive addition of three glucose residues by EC 2.4.1.267, EC 2.4.1.265 (Dol-P-Glc:Glc1Man9GlcNAc2-PP-Dol alpha-1,3-glucosyltransferase) and EC 2.4.1.256 (Dol-P-Glc:Glc2Man9GlcNAc2-PP-Dol alpha-1,2-glucosyltransferase) represents the final stage of the lipid-linked oligosaccharide assembly.

## Orthologs
- alpha-1,3-glucosyltransferase (ALG6, K03848): human ALG6; budding yeast ALG6; Arabidopsis AT5G38460

## History
- EC 2.4.1.267 created 2011, modified 2012

## References
- Reiss G et al. Isolation of the ALG6 locus of Saccharomyces cerevisiae required for glucosylation in the N-linked glycosylation pathway. Glycobiology 6:493-8 (1996) PMID:8877369
- Runge KW et al. Two yeast mutations in glucosylation steps of the asparagine glycosylation pathway. J Biol Chem 259:412-7 (1984) PMID:6423630
- Westphal V et al. Identification of a frequent variant in ALG6, the cause of Congenital Disorder of Glycosylation-Ic. Hum Mutat 22:420-1 (2003) PMID:14517965
